Oxidized Photinus luciferin (cpd02378) in ModelSEED biochemistry

formula C10H5N2O2S2, charge -1, mass 249.0; SMILES [O-]c1csc(-c2nc3ccc(O)cc3s2)n1; InChIKey LIYGYAHYXQDGEP-UHFFFAOYSA-M

Synonyms: 2-(6-hydroxy-1,3-benzothiazol-2-yl)-1,3-thiazol-4(5H)-one; excited state firefly oxyluciferin; excited state oxidized Photinus luciferin; excited state oxidized firefly luciferin; firefly oxyluciferin; ground state firefly oxyluciferin; ground state oxidized Photinus luciferin; ground state oxidized firefly luciferin

KEGG C03797; MetaCyc CPD-20240, OXIDIZED-PHOTINUS-LUCIFERIN; ChEBI 16792

Formed in:
- ATP + O2 + Photinus luciferin <=> CO2 + PPi + AMP + H+ + Oxidized Photinus luciferin + hn (rxn06563, EC 1.13.12.7)
- firefly oxyluciferin-dioxetanone => CO2 + H+ + Oxidized Photinus luciferin (rxn47114)
- ATP + O2 + Photinus luciferin <=> CO2 + PPi + AMP + Oxidized Photinus luciferin + Sulfur-Acceptors (rxn48642)
Consumed in:
- H2O + Oxidized Photinus luciferin + Donor-H2 <=> H+ + Thioglycolate + Acceptor + 2-cyano-6-hydroxybenzothiazole (rxn42152, EC 3.12.1.M1)